OptFlux repository model iCyc792: Fatty Acid Degradation
Organism: an organism that the file does not name
2 reactions and 3 genes.
The model file names no subsystems; reactions are grouped by the subsystem or pathway that their identifiers have in BiGG, VMH, KEGG or MetaCyc, so a group may be only a fragment of its pathway.

1. Acetyl-CoA:acetyl-CoA C-acetyltransferase, EC 2.3.1.9
   2 Acetyl-CoA <=> CoA + Acetoacetyl-CoA  (cytosol)
   Genes: PCC7424_0494

2. primary_alcohol:NAD+ oxidoreductase, EC 1.1.1.1
   NAD + 1-Alcohol <=> NADH + H+ + RCHO  (cytosol)
   Genes: (PCC7424_3674) and (PCC7424_5216)

Genes: PCC7424_0494, PCC7424_3674, PCC7424_5216